Reaction: Gamma glutamyl spermidine (MNXM1093038) + O2 (MNXM735438) + H2O (WATER) = 4-(gamma-L-glutamylamino)butanal (MNXM1378) + propane-1,3-diamine (MNXM350) + H2O2 (MNXM732620)
Not balanced or not checked.
Compounds:
- Gamma glutamyl spermidine (MNXM1093038; biggM:ggspmd)
- O2 (MNXM735438; chebi:15379), O2, charge 0, SMILES O=O
- H2O (WATER; mnx:WATER), H2O, charge 0, SMILES [H]O[H]
- 4-(gamma-L-glutamylamino)butanal (MNXM1378; chebi:61508), C9H16N2O4, charge 0, SMILES [NH3+][C@@H](CCC(=O)NCCCC=O)C(=O)[O-]
- propane-1,3-diamine (MNXM350; chebi:57484), C3H12N2, charge 2, SMILES [NH3+]CCC[NH3+]
- H2O2 (MNXM732620; chebi:16240), H2O2, charge 0, SMILES [H]OO[H]

The same reaction in each source database:
- BiGG: Gamma-glutamyl-gamma-butyraldehyde + Hydrogen peroxide + 1 3 Diaminopropane C3H12N2 = H2O H2O + O2 O2 + Gamma glutamyl spermidine

Names: Gamma glutamyl spermidine oxidase

Source identifiers: BiGG GGSPMDO
MetaNetX MNXR157739
